Organism: Dehalococcoides mccartyi (strain CBDB1)

Sub-pathway: (R)-pantoate from 3-methyl-2-oxobutanoate
Step 1 of 2: 3-methyl-2-oxobutanoate hydroxymethyltransferase, gene panB (cbdbA781), UniProt Q3ZXG0, EC 2.1.2.11
  (6R)-5,10-methylene-5,6,7,8-tetrahydrofolate + 3-methyl-2-oxobutanoate + H2O = 2-dehydropantoate + (6S)-5,6,7,8-tetrahydrofolate [RHEA:11824]
  Cofactors: Mg(2+)
  Location: Cytoplasm
  Function: Catalyzes the reversible reaction in which hydroxymethyl group from 5,10-methylenetetrahydrofolate is transferred onto alpha-ketoisovalerate to form ketopantoate.
  Evidence for the pathway: by sequence model

Sub-pathway: beta-alanine from L-aspartate
Step 1 of 1: Aspartate 1-decarboxylase, gene panD (cbdbA780), UniProt Q3ZXG1, EC 4.1.1.11
  L-aspartate + H(+) = beta-alanine + CO2 [RHEA:19497]
  Cofactors: pyruvate
  Location: Cytoplasm
  Evidence for the pathway: by sequence model

Sub-pathway: (R)-pantothenate from (R)-pantoate and beta-alanine
Step 1 of 1: Pantothenate synthetase, gene panC (cbdbA782), UniProt Q3ZXF9, EC 6.3.2.1
  (R)-pantoate + beta-alanine + ATP = (R)-pantothenate + AMP + diphosphate + H(+) [RHEA:10912]
  Location: Cytoplasm
  Evidence for the pathway: by sequence model

Pathway: (R)-pantothenate biosynthesis (cofactor biosynthesis) in Dehalococcoides mccartyi (strain CBDB1).
